MNXR184095: reaction in the MetaNetX namespace

Reaction: hapalindole U (MNXM1100515) + 2-oxoglutarate (MNXM1368744) + H(+) (MNXM1) + O2 (MNXM735438) + chloride (MNXM735978) = hapalindole G (MNXM1100718) + CO2 (MNXM13) + succinate (MNXM25) + H2O (WATER)
Mass and charge balanced.

The same reaction in each source database:
- ModelSEED rxn41519: O2 + 2-Oxoglutarate + H+ + Cl- + hapalindole U = H2O + CO2 + Succinate + hapalindole G
